4-toluenesulfonate degradation I

Organisms with evidence: Comamonas testosteroni
Source: MetaCyc
The source copy stores no step order; order and directions below are inferred from shared metabolites.

Steps:
1. H+ + 4-toluenesulfonate + oxygen + NADH => 4-sulfobenzyl alcohol + NAD+ + H2O (EC 1.14.99.-; TSMOS-RXN)
   enzyme: 4-toluene-sulfonate monooxygenase [Comamonas testosteroni], encoded by tsaM (P94679) + tsaB (P94680); cofactors: a [2Fe-2S] iron-sulfur cluster, FMN; activated by Fe2+ (allosteric)
2. 4-sulfobenzyl alcohol + NAD+ <=> 4-sulfobenzaldehyde + H+ + NADH (EC 1.1.1.257; SOLDEHYD-RXN)
   enzyme: 4-sulfobenzyl alcohol dehydrogenase [Comamonas testosteroni], encoded by tsaC (P94681)
3. 4-sulfobenzaldehyde + NAD+ + H2O <=> 2 H+ + 4-sulfobenzoate + NADH (EC 1.2.1.62; SYDDEHYD-RXN)
   enzyme: 4-sulfobenzaldehyde dehydrogenase [Comamonas testosteroni], encoded by tsaD (P94682)
4. oxygen + NADH + 4-sulfobenzoate => sulfite + NAD+ + protocatechuate (EC 1.14.12.8; 4-SULFOBENZOATE-34-DIOXYGENASE-RXN)
   enzyme: 4-sulfobenzoate 3,4-dioxygenase [Comamonas testosteroni], encoded by psbA (Q8KR67) + psbC (Q7M1C7); cofactors: a [2Fe-2S] iron-sulfur cluster, FMN; activated by Fe2+ (allosteric)

Genes (6): tsaM, tsaB, tsaC, tsaD, psbA, psbC

Identifier: TOLSULFDEG-PWY
Pathway class: 4-Toluenesulfonate Degradation
Expected taxonomic range: Pseudomonadota
